Schematic diagram of in vivo n3 VLC-PUFA biosynthetic pathway mediated by ELOVL4 and other ELO families [modified after Suh and Clandinin ()]
Role of Stargardt-3 macular dystrophy protein (ELOVL4) in the biosynthesis of very long chain fatty acids. Martin-Paul Agbaga, et al. Proc Natl Acad Sci U S A. 2008 Sep 2;105(35):12843-12848. PMC2525561, F4

Schematic diagram of in vivo n3 VLC-PUFA biosynthetic pathway mediated by ELOVL4 and other ELO families [modified after Suh and Clandinin ()]. 18:3n3, 20:5n3, or 22:5n3 can be converted to VLC-PUFA through consecutive enzymatic activities of desaturases and elongases. Although some elongases are specific for a single step, others are nonspecific or multifunctional and act at several steps (e.g., human ELOVL5 and murine ELOVL2) (). We propose that ELOVL4 is essential for elongation of saturated 26:0 to 28:0 and of 26:5n3 to 28:5n3. It is also possible that ELOVL4 is necessary for generating (C30–C38):5n3 because these fatty acids are formed only in ELOVL4 expressing cells. However, other ELOVLs may be responsible for elongations of some of these VLC-PUFA (C30–C38) by using products generated by ELOVL4 elongase activity. The synthesis of 34:6n3 and 36:6n3 in our study suggests desaturase activity on their shorter chain precursors. However, the specific desaturase(s) involved is not known.

Automatic matches of the figure's words to Homo sapiens gene names (unchecked): ELOVL5, ELOVL2, ELOVL3, ELOVL1, ELOVL4
Automatic matches of the figure's words to Mus musculus gene names (unchecked): Elovl5, Elovl2, Elovl3, Elovl1, El3, Elovl4
